Pathway: riboflavin biosynthesis
Organism: Cupriavidus metallidurans (strain ATCC 43123 / DSM 2839 / NBRC 102507 / CH34) (Ralstonia metallidurans)

Class: Cofactor biosynthesis

Sub-pathway: riboflavin from 2-hydroxy-3-oxobutyl phosphate and 5-amino-6-(D-ribitylamino)uracil
Step 1 of 2: 6,7-dimethyl-8-ribityllumazine synthase, gene ribH (Rmet_2694), UniProt Q1LJV9, EC 2.5.1.78
  (2S)-2-hydroxy-3-oxobutyl phosphate + 5-amino-6-(D-ribitylamino)uracil = 6,7-dimethyl-8-(1-D-ribityl)lumazine + phosphate + 2 H2O + H(+) [RHEA:26152]
  Function: Catalyzes the formation of 6,7-dimethyl-8-ribityllumazine by condensation of 5-amino-6-(D-ribitylamino)uracil with 3,4-dihydroxy-2-butanone 4-phosphate. This is the penultimate step in the biosynthesis of riboflavin.
  Evidence for the pathway: by sequence model
